EC 5.1.3.29: L-fucose mutarotase (BRENDA)
Reaction: alpha-L-fucopyranose = beta-L-fucopyranose
Class: Isomerases > Racemases and epimerases > Acting on carbohydrates and derivatives
Synonyms: eFucU, FucM, FucU, mFucU, SpFcsU
MetaCyc pathways: L-fucose degradation I; L-fucose degradation II

Higgins, M.A.; Boraston, A.B. Structure of the fucose mutarotase from Streptococcus pneumoniae in complex with L-fucose (2011), Acta Crystallogr. Sect. F, 67, 1524-1530.
Organisms: Streptococcus pneumoniae
Subunits: decamer (crystallographic data)
Crystal structure: hanging-drop vapour diffusion at 18°C, enzyme in complex with L-fucose. The structure shows a complex decameric quaternary structure
Names used: SpFcsU

Park, D.; Choi, D.; Lee, J.; Lim, D.S.; Park, C. Male-like sexual behavior of female mouse lacking fucose mutarotase (2010), BMC Genet., 11, 62.
Organisms: Mus musculus
Function: malfunction (reduced level of anteroventral periventricular nucleus in FucM-/- mouse, presumably resulting from the reduced fucosylation, is responsible for the male-like sexual behavior observed in the FucM knock-out female mouse)
Names used: FucM

Park, D.; Ryu, K.S.; Choi, D.; Kwak, J.; Park, C. Characterization and role of fucose mutarotase in mammalian cells (2007), Glycobiology, 17, 955-962.
Organisms: Homo sapiens, Mus musculus
Protein: FUOM (A2VDF0) [Homo sapiens]; Fuom (Q8R2K1) [Mus musculus]
Natural substrates and products: alpha-L-fucopyranose <=> beta-L-fucopyranose (the enzyme is involved in an interconversion between the two anomeric forms. The enzyme is functional in facilitated incorporation of fucose through the salvage pathway) [Mus musculus, Homo sapiens]
Substrates and products: alpha-L-fucopyranose <=> beta-L-fucopyranose (an exchange rate of alpha-to-beta conversion of L-fucose in the absence of FucU is extremely slow) [Mus musculus]
Function: physiological function (the mammalian mutarotase is functional in facilitated incorporation of fucose through the salvage pathway) [Mus musculus, Homo sapiens]
Source tissue: kidney [Mus musculus]; liver [Mus musculus]; muscle (marginal expression) [Mus musculus]; pancreas [Mus musculus]; small intestine [Mus musculus]; testis (marginal expression) [Mus musculus]
Subunits: mainly homodimer, but exists also as homotetramer, homooctamer, and homodecamer. The homodimeric form seems to be catalytically inactive [Mus musculus]
Cloning: expression in Escherichia coli, cloned into pcDNA3.1 plasmid and transfected into HepG2 cells [Mus musculus, Homo sapiens]
Names used: FucU [Mus musculus, Homo sapiens]

Ryu, K.S.; Kim, C.; Kim, I.; Yoo, S.; Choi, B.S.; Park, C. NMR application probes a novel and ubiquitous family of enzymes that alter monosaccharide configuration (2004), J. Biol. Chem., 279, 25544-25548.
Organisms: Escherichia coli
Protein: fucU (P0AEN8)
Natural substrates and products: alpha-L-fucopyranose <=> beta-L-fucopyranose
Substrates and products: alpha-L-fucopyranose <=> beta-L-fucopyranose (FucU binds to both alpha- and beta-fucopyranose and accelerates the conversion between them); FucU exhibits a pyranase activity for D-ribose. No activity with D-glucose, L-rhamnose and D-fucose
kcat/KM: 27.9 mM-1 s-1 for alpha-L-fucopyranose (pH 7.5, temperature not specified in the publication); 65.1 mM-1 s-1 for beta-L-fucopyranose (pH 7.5, temperature not specified in the publication)
Subunits: FucU seems to require multimeric or dimeric structures for its enzymatic activity, because the N-terminally His-tagged FucU is an inactive monomer
Names used: FucU

Lee, K.H.; Ryu, K.S.; Kim, M.S.; Suh, H.Y.; Ku, B.; Song, Y.L.; Ko, S.; Lee, W., Oh, B.H. Crystal structures and enzyme mechanisms of a dual fucose mutarotase/ribose pyranase (2009), J. Mol. Biol., 391, 178-191.
Organisms: Escherichia coli, Mus musculus
Protein: fucU (P0AEN8) [Escherichia coli]; Fuom (Q8R2K1) [Mus musculus]
Substrates and products: the enzyme is a dual fucose mutarotase and ribose pyranase [Escherichia coli, Mus musculus]
Variants: D64N (binding affinity of mutant enzyme is similar to that of wild-type enzyme) [Escherichia coli]; H22A (binding affinity of mutant enzyme is similar to that of wild-type enzyme) [Escherichia coli]; Y111F (reduced binding affinity) [Escherichia coli]
Subunits: decamer (crystallograpic data, FucU forms a decameric toroid with each active site formed by two adjacent subunits) [Escherichia coli]
Crystal structure: crystal structures of in complex with L-fucose [Escherichia coli, Mus musculus]
Cloning: expression in Escherichia coli [Escherichia coli, Mus musculus]
Names used: eFucU [Escherichia coli]; mFucU [Mus musculus]